Alpha2u-microglobulin cytotoxicity leading to renal tubular adenomas and carcinomas (in male rat)
Adverse outcome pathway 105, AOP-Wiki. Short name: α2u-globulin- renal adenomas/carcinomas

Abstract:
This putative adverse outcome pathway (AOP) outlines potential key events leading to a tumor outcome in standard carcinogenicity models. This information is based largely on modes of action described previously in cited literature sources and is intended as a resource template for AOP development and data organization. Presentation in this Wiki does not indicate EPA acceptance of a particular pathway for a given reference agent, only that the information has been proposed in some manner. In addition, this putative AOP relates to the model species indicated and does not directly address issues of human relevance.

Events in order:
1. Molecular initiating event: Increased, Binding of chemicals to 2u (serum) [molecular level]
2. Key event: Increased, Accumulation of alpha2u microglobulin (proximal tubular epithelium) [tissue level]
3. Key event: Increase, Cytotoxicity (renal tubular cell) [cellular level]
4. Key event: Increase, Regenerative cell proliferation (tubular epithelial cells) [cellular level]
5. Key event: Increase, Hyperplasia (renal tubular cells) [cellular level]
6. Adverse outcome: Increase, Adenomas/carcinomas (renal tubular) [tissue level]

Causal links:
- Increased, Binding of chemicals to 2u (serum) -> Increased, Accumulation of alpha2u microglobulin (proximal tubular epithelium) (adjacent)
- Increased, Accumulation of alpha2u microglobulin (proximal tubular epithelium) -> Increase, Cytotoxicity (renal tubular cell) (adjacent)
- Increase, Cytotoxicity (renal tubular cell) -> Increase, Regenerative cell proliferation (tubular epithelial cells) (adjacent)
- Increase, Regenerative cell proliferation (tubular epithelial cells) -> Increase, Hyperplasia (renal tubular cells) (adjacent)
- Increase, Hyperplasia (renal tubular cells) -> Increase, Adenomas/carcinomas (renal tubular) (adjacent)

Taxa (evidence): Rattus norvegicus
Sex: Male

Domain of applicability:
Life Stage Applicability, Taxonomic Applicability, Sex Applicability
Elaborate on the domains of applicability listed in the summary section above. Specifically, provide the literature supporting, or excluding, certain domains.
- Sex: This AOP applies to males only (Swenberg, 1993).
- Life stages: The relevant life stages for this AOP are reproductively mature adults. Alpha2u-microglobulin is found in the urine of female and sexually immature rats at concentrations that are less than 1/100 that found in young adult males (Vandoren et al 1983, Ekstrom et al 1984, as cited in Swenberg 1993). Hepatic synthesis accounts for most of the o2u in male rats, with synthesis beginning at the onset of sexual maturity and increasing to 20 weeks of age, after which it plateaus and then begins to decline with increasing age (Roy et al 1983, as cited in Swenberg 1993).
- Taxonomic: The taxonomic applicability domain of this AOP is rats, Rattus norvegicus (Swenberg, 1993).

References:
Swenberg, J. A. (1993). Alpha 2u-globulin nephropathy: review of the cellular and molecular mechanisms involved and their implications for human risk assessment. Environ Health Perspect, 101 Suppl 6, 39-44.